Reaction: alpha-lactose (MNXM1104434) [side 1] = alpha-lactose (MNXM1104434) [side 2]
Mass and charge balanced. Transport between compartments.
Compounds:
- alpha-lactose (MNXM1104434; chebi:36219), C12H22O11, charge 0, SMILES OC[C@H]1O[C@@H](O[C@H]2[C@H](O)[C@@H](O)[C@@H](O)O[C@@H]2CO)[C@H](O)[C@@H](O)[C@H]1O

The same reaction in each source database:
- ModelSEED: LACT [inside] = LACT [outside]
- ModelSEED: LACT [outside] = LACT [inside]
- VMH: Lactose [extracellular] => Lactose [periplasm]
- VMH: Lactose [Golgi] => Lactose [extracellular]
- VMH: Lactose [cytosol] => Lactose [lysosome]

Names: Lactose transport via diffusion (extracellular to periplasm); LCTStex; Lactose transport via diffusion; RXN0-1683.ce.maizeexp.LACTOSE_LACTOSE; TR_met946_c_p

Source identifiers: ModelSEED rxn08780, ModelSEED rxn28585, ModelSEED rxn32685, VMH LCTStex, VMH LCTStg, VMH LCTStl
MetaNetX MNXR188322
